Reaction: 2-Oxobutyrate + Phenylalanine <-> Aminobutyrate + Ketoacid (SABIO-RK)

Aedes aegypti: kynurenine---oxoglutarate transaminase (EC 2.6.1.7), KAT (Q95VY4). Source: Cysteine and keto acids modulate mosquito kynurenine aminotransferase catalyzed kynurenic acid production (PMID 15556614).
  - Phenylalanine + 2-Oxobutyrate => Ketoacid + Aminobutyrate; rate law Michaelis-Menten; recombinant; pH 8.5, 45 °C; concentration(2-Oxobutyrate) 0.01 M, Km(Phenylalanine) 0.0035 ± 0.0003 M, concentration(unknown compound) 0.04 mg/ml, kcat/Km(Phenylalanine) 1350 M^-1 s^-1, concentration(Phenylalanine) 0.0004 to 0.1 M, kcat 4.717 ± 0.1667 s^-1